Pathway: glycogen biosynthesis
Organism: Mycobacterium tuberculosis (strain F11)

Class: Glycan biosynthesis

Member: Maltokinase, gene mak (TBFG_10128), UniProt A5WII2, EC 2.7.1.175
  D-maltose + ATP = alpha-maltose 1-phosphate + ADP + H(+) [RHEA:31915]
  Function: Catalyzes the ATP-dependent phosphorylation of maltose to maltose 1-phosphate. Is involved in a branched alpha-glucan biosynthetic pathway from trehalose, together with TreS, GlgE and GlgB (By similarity).
